Regulatory relationships between genes in a signal pathway regulating the TP53 gene
An experimental design framework for Markovian gene regulatory networks under stationary control policy. Roozbeh Dehghannasiri, et al. BMC Syst Biol. 2018;12(Suppl 8):137. PMC6302376, F5

Regulatory relationships between genes in a signal pathway regulating the TP53 gene []

Candidate Homo sapiens genes, from OCR of the figure and alias matching: ATM, TP53, MDM2
